Relationship of NFKB to genes identified as “linearly” changing with age on the basis of cocitation analysis (Genomatix BibliosphereTM) is shown as a Bibliosphere image
NFκB Promotes Inflammation, Coagulation, and Fibrosis in the Aging Glomerulus. Jocelyn E. Wiggins, et al. J Am Soc Nephrol. 2010 Apr;21(4):587-597. PMC2844310, Figure 3

The relationship of NFκB to genes identified as “linearly” changing with age on the basis of cocitation analysis (Genomatix BibliosphereTM) is shown as a Bibliosphere image. Of the probe sets with a slope of >2 in the ad libitum-fed group, 85 genes are cocited in the Genomatix BibliosphereTM database. At the level of B0 (cocitation in abstracts), 72 of the 85 genes are connected to NFκB in a network (when NFκB is included). Genes with negative slope with aging are displayed as blue nodes; a positive slope with aging is given as yellow/red nodes. The intensity of color denotes the degree of slope shown in Supplemental Tables 1A and 1B. Nodes are connected by black lines if they are cocited. A green line indicates an NFκB-binding site in the proximal promoter region of the gene (500 bp upstream to 100 bp downstream of transcription start site). IN indicates that the gene was part of the input gene set. TF indicates that the gene is a transcription factor. ST indicates that the gene is part of a signal transduction pathway. M indicates that the gene is part of a metabolic pathway. A closed arrowhead indicates activation. A dark blue node indicates a connection annotated by GenomatixTM. An orange node indicates that the connection is annotated by Molecular ConnectionsTM.

Possible Homo sapiens genes, matched automatically to the figure's text: ECD, DES, RAMP2, NFKB1, TIMP2, NPHS1, NOS3
